Target: IL1R2
Organism: Homo sapiens
Identifier: P27930
Protein name: Interleukin-1 receptor type 2

Regulation collected from pathway and interaction resources:
IL1A (Interleukin-1 alpha) activates IL1R2 [CellChatDB, CellTalkDB, DLRP, EMBRACE, Fantom5, HINT, HPMR, HPRD, InnateDB, IntAct, KEGG, NetPath, Ramilowski2015, SPIKE, STRING, UniProt, Wang, connectomeDB2020, iTALK; PMID 78780467878046, 7878046, 16971486, 1833184, 23395675, 25241761, 9862719]
IL1B (Interleukin-1 beta) inhibits (majority of sources) or activates IL1R2 [CellChatDB, CellTalkDB, DLRP, EMBRACE, Fantom5, HINT, HPMR, HPRD, InnateDB, KEGG, NetPath, Ramilowski2015, SIGNOR, SPIKE, STRING, UniProt, Wang, connectomeDB2020, iTALK; PMID 7878046, 8332913, 1833184, 20802483, 788]
IL1RN (Interleukin-1 receptor antagonist protein) activates IL1R2 [CellTalkDB, DLRP, EMBRACE, Fantom5, HPRD, ICELLNET, InnateDB, KEGG, NetPath, Ramilowski2015, SPIKE, STRING, Wang, connectomeDB2020, iTALK; PMID 1834644, 20959797, 24332029, 1833184, 7878046]
Signalling regulators without a cited paper, each inhibits IL1R2: CASP1 [Wang]
Signalling regulators without a cited paper, each activates IL1R2: IL1R1 [KEGG]
AR (Androgen receptor) regulates transcription of IL1R2 [HTRIdb; PMID 20610535]
GLI1 (Transcription activator GLI1) induces transcription of IL1R2 [TRRUST, DoRothEA confidence D; PMID 16880536]
Binding partners, no direction known: IL1RAP [HINT, HPRD, InnateDB, NetPath, Wang; PMID 20802483, 9862719]

Intercellular roles and location: adhesion, cell adhesion, cell surface, extracellular, intracellular, ligand, plasma membrane, plasma membrane transmembrane, receptor, secreted, transmembrane, transmembrane predicted
NetPath pathways: Interleukin-1 (IL-1)